Caption: Expression profiles of DEPs involved in photorespiration cycle and phenylpropanoid pathway. (a) DEPs involved in the photorespiration cycle. (b) DEPs involved in the phenylpropanoid pathway. DEPs were mapped to the reference pathways in KEGG. Mn toxicity regulated fold changes of DEPs in the leaves and roots are shown
Paper: Physiological responses and proteomic changes reveal insights into Stylosanthes response to manganese toxicity. Pandao Liu, et al. BMC Plant Biol. 2019;19:212. PMC6530018, F7
Pathway figure: Expression profiles of DEPs involved in photorespiration cycle and phenylpropanoid pathway
